Curated chemical-gene interactions, Comparative Toxicogenomics Database
Organism: Bombyx mori

Effects on cell and tissue processes:
- the compound results in increased response to odorant, in Arthropod Antennae (PMID 10667991)

Compound: pelargonic acid (MeSH C008776)
